monobutyl phthalate (part 2 of 3)
Mus musculus, Comparative Toxicogenomics Database, MeSH C028577

- [monoethyl phthalate co-treated with mono-(2-ethylhexyl)phthalate co-treated with monobutyl phthalate co-treated with monoisononylphthalate co-treated with mono-isobutyl phthalate co-treated with mono-benzyl phthalate] affects the expression of GMNN mRNA (PMID 39752319)
- [monoethyl phthalate co-treated with mono-(2-ethylhexyl)phthalate co-treated with monobutyl phthalate co-treated with monoisononylphthalate co-treated with mono-isobutyl phthalate co-treated with mono-benzyl phthalate] affects the expression of GPAM mRNA (PMID 39752319)
- angoline inhibits the reaction [monobutyl phthalate results in decreased expression of GPX4 protein] (PMID 37121744)
- ferrostatin-1 inhibits the reaction [monobutyl phthalate results in decreased expression of GPX4 protein] (PMID 37121744)
- [monoethyl phthalate co-treated with mono-(2-ethylhexyl)phthalate co-treated with monobutyl phthalate co-treated with monoisononylphthalate co-treated with mono-isobutyl phthalate co-treated with mono-benzyl phthalate] affects the expression of GPX7 mRNA (PMID 39752319)
- [monoethyl phthalate co-treated with mono-(2-ethylhexyl)phthalate co-treated with monobutyl phthalate co-treated with monoisononylphthalate co-treated with mono-isobutyl phthalate co-treated with mono-benzyl phthalate] affects the expression of GREM1 mRNA (PMID 39752319)
- [monoethyl phthalate co-treated with mono-(2-ethylhexyl)phthalate co-treated with monobutyl phthalate co-treated with monoisononylphthalate co-treated with mono-isobutyl phthalate co-treated with mono-benzyl phthalate] affects the expression of H1F4 mRNA (PMID 39752319)
- [monoethyl phthalate co-treated with mono-(2-ethylhexyl)phthalate co-treated with monobutyl phthalate co-treated with monoisononylphthalate co-treated with mono-isobutyl phthalate co-treated with mono-benzyl phthalate] affects the expression of H2AC10 mRNA (PMID 39752319)
- [monoethyl phthalate co-treated with mono-(2-ethylhexyl)phthalate co-treated with monobutyl phthalate co-treated with monoisononylphthalate co-treated with mono-isobutyl phthalate co-treated with mono-benzyl phthalate] affects the expression of H2AX mRNA (PMID 39752319)
- [monoethyl phthalate co-treated with mono-(2-ethylhexyl)phthalate co-treated with monobutyl phthalate co-treated with monoisononylphthalate co-treated with mono-isobutyl phthalate co-treated with mono-benzyl phthalate] affects the expression of H3C3 mRNA (PMID 39752319)
- [monoethyl phthalate co-treated with mono-(2-ethylhexyl)phthalate co-treated with monobutyl phthalate co-treated with monoisononylphthalate co-treated with mono-isobutyl phthalate co-treated with mono-benzyl phthalate] affects the expression of HEYL mRNA (PMID 39752319)
- [monoethyl phthalate co-treated with mono-(2-ethylhexyl)phthalate co-treated with monobutyl phthalate co-treated with monoisononylphthalate co-treated with mono-isobutyl phthalate co-treated with mono-benzyl phthalate] affects the expression of HMGB2 mRNA (PMID 39752319)
- [monoethyl phthalate co-treated with mono-(2-ethylhexyl)phthalate co-treated with monobutyl phthalate co-treated with monoisononylphthalate co-treated with mono-isobutyl phthalate co-treated with mono-benzyl phthalate] affects the expression of HMMR mRNA (PMID 39752319)
- [monoethyl phthalate co-treated with mono-(2-ethylhexyl)phthalate co-treated with monobutyl phthalate co-treated with monoisononylphthalate co-treated with mono-isobutyl phthalate co-treated with mono-benzyl phthalate] affects the expression of HNRNPA1 mRNA (PMID 39752319)
- monobutyl phthalate inhibits the reaction [Vitamin A results in increased expression of HOXA1 mRNA] (PMID 27532513)
- [monoethyl phthalate co-treated with mono-(2-ethylhexyl)phthalate co-treated with monobutyl phthalate co-treated with monoisononylphthalate co-treated with mono-isobutyl phthalate co-treated with mono-benzyl phthalate] results in increased expression of HP mRNA (PMID 39150890)
- [monoethyl phthalate co-treated with mono-(2-ethylhexyl)phthalate co-treated with monobutyl phthalate co-treated with monoisononylphthalate co-treated with mono-isobutyl phthalate co-treated with mono-benzyl phthalate] affects the expression of HPGD mRNA (PMID 39752319)
- [monoethyl phthalate co-treated with mono-(2-ethylhexyl)phthalate co-treated with monobutyl phthalate co-treated with monoisononylphthalate co-treated with mono-isobutyl phthalate co-treated with mono-benzyl phthalate] results in decreased expression of HSD3B1 mRNA (PMID 39150890)
- Colforsin inhibits the reaction [[monobutyl phthalate co-treated with mono-benzyl phthalate co-treated with mono-(2-ethylhexyl)phthalate co-treated with monoisononylphthalate] results in decreased expression of HSD3B2 mRNA] (PMID 31015488)
- [monobutyl phthalate co-treated with mono-benzyl phthalate co-treated with mono-(2-ethylhexyl)phthalate co-treated with monoisononylphthalate] results in decreased expression of HSD3B2 mRNA (PMID 31015488)
- [monoethyl phthalate co-treated with mono-(2-ethylhexyl)phthalate co-treated with monobutyl phthalate co-treated with monoisononylphthalate co-treated with mono-isobutyl phthalate co-treated with mono-benzyl phthalate] affects the expression of IGFBP2 mRNA (PMID 39752319)
- [monoethyl phthalate co-treated with mono-(2-ethylhexyl)phthalate co-treated with monobutyl phthalate co-treated with monoisononylphthalate co-treated with mono-isobutyl phthalate co-treated with mono-benzyl phthalate] affects the expression of IL25 mRNA (PMID 39752319)
- angoline inhibits the reaction [monobutyl phthalate results in increased expression of IL6 mRNA] (PMID 37121744)
- [monoethyl phthalate co-treated with mono-(2-ethylhexyl)phthalate co-treated with monobutyl phthalate co-treated with monoisononylphthalate co-treated with mono-isobutyl phthalate co-treated with mono-benzyl phthalate] affects the expression of INCENP mRNA (PMID 39752319)
- [monoethyl phthalate co-treated with mono-(2-ethylhexyl)phthalate co-treated with monobutyl phthalate co-treated with monoisononylphthalate co-treated with mono-isobutyl phthalate co-treated with mono-benzyl phthalate] affects the expression of IRF2BPL mRNA (PMID 39752319)
- [monoethyl phthalate co-treated with mono-(2-ethylhexyl)phthalate co-treated with monobutyl phthalate co-treated with monoisononylphthalate co-treated with mono-isobutyl phthalate co-treated with mono-benzyl phthalate] affects the expression of ITGA6 mRNA (PMID 39752319)
- [monoethyl phthalate co-treated with mono-(2-ethylhexyl)phthalate co-treated with monobutyl phthalate co-treated with monoisononylphthalate co-treated with mono-isobutyl phthalate co-treated with mono-benzyl phthalate] affects the expression of IZUMO4 mRNA (PMID 39752319)
- alpha-cyano-(3,4-dihydroxy)-N-benzylcinnamide inhibits the reaction [monobutyl phthalate results in increased phosphorylation of JAK2 protein] (PMID 35278568)
- [monoethyl phthalate co-treated with mono-(2-ethylhexyl)phthalate co-treated with monobutyl phthalate co-treated with monoisononylphthalate co-treated with mono-isobutyl phthalate co-treated with mono-benzyl phthalate] affects the expression of JAM3 mRNA (PMID 39752319)
- monobutyl phthalate results in increased phosphorylation of and affects the localization of JUN protein (PMID 32738922)
- pyrazolanthrone inhibits the reaction [monobutyl phthalate results in increased phosphorylation of JUN protein] (PMID 32738922)
- [monoethyl phthalate co-treated with mono-(2-ethylhexyl)phthalate co-treated with monobutyl phthalate co-treated with monoisononylphthalate co-treated with mono-isobutyl phthalate co-treated with mono-benzyl phthalate] affects the expression of KAT2B mRNA (PMID 39752319)
- [monoethyl phthalate co-treated with mono-(2-ethylhexyl)phthalate co-treated with monobutyl phthalate co-treated with monoisononylphthalate co-treated with mono-isobutyl phthalate co-treated with mono-benzyl phthalate] affects the expression of KCNK1 mRNA (PMID 39752319)
- [monoethyl phthalate co-treated with mono-(2-ethylhexyl)phthalate co-treated with monobutyl phthalate co-treated with monoisononylphthalate co-treated with mono-isobutyl phthalate co-treated with mono-benzyl phthalate] affects the expression of KCTD14 mRNA (PMID 39752319)
- [monoethyl phthalate co-treated with mono-(2-ethylhexyl)phthalate co-treated with monobutyl phthalate co-treated with monoisononylphthalate co-treated with mono-isobutyl phthalate co-treated with mono-benzyl phthalate] affects the expression of KDELR2 mRNA (PMID 39752319)
- [monoethyl phthalate co-treated with mono-(2-ethylhexyl)phthalate co-treated with monobutyl phthalate co-treated with monoisononylphthalate co-treated with mono-isobutyl phthalate co-treated with mono-benzyl phthalate] affects the expression of KIF15 mRNA (PMID 39752319)
- [monoethyl phthalate co-treated with mono-(2-ethylhexyl)phthalate co-treated with monobutyl phthalate co-treated with monoisononylphthalate co-treated with mono-isobutyl phthalate co-treated with mono-benzyl phthalate] affects the expression of KIF5B mRNA (PMID 39752319)
- [monoethyl phthalate co-treated with mono-(2-ethylhexyl)phthalate co-treated with monobutyl phthalate co-treated with monoisononylphthalate co-treated with mono-isobutyl phthalate co-treated with mono-benzyl phthalate] affects the expression of KIFC1 mRNA (PMID 39752319)
- [monoethyl phthalate co-treated with mono-(2-ethylhexyl)phthalate co-treated with monobutyl phthalate co-treated with monoisononylphthalate co-treated with mono-isobutyl phthalate co-treated with mono-benzyl phthalate] affects the expression of KITL mRNA (PMID 39752319)
- [monoethyl phthalate co-treated with mono-(2-ethylhexyl)phthalate co-treated with monobutyl phthalate co-treated with monoisononylphthalate co-treated with mono-isobutyl phthalate co-treated with mono-benzyl phthalate] affects the expression of KNSTRN mRNA (PMID 39752319)
- [monoethyl phthalate co-treated with mono-(2-ethylhexyl)phthalate co-treated with monobutyl phthalate co-treated with monoisononylphthalate co-treated with mono-isobutyl phthalate co-treated with mono-benzyl phthalate] affects the expression of KPNA2 mRNA (PMID 39752319)
- [monoethyl phthalate co-treated with mono-(2-ethylhexyl)phthalate co-treated with monobutyl phthalate co-treated with monoisononylphthalate co-treated with mono-isobutyl phthalate co-treated with mono-benzyl phthalate] affects the expression of KRT79 mRNA (PMID 39752319)
- [monoethyl phthalate co-treated with mono-(2-ethylhexyl)phthalate co-treated with monobutyl phthalate co-treated with monoisononylphthalate co-treated with mono-isobutyl phthalate co-treated with mono-benzyl phthalate] affects the expression of LAYN mRNA (PMID 39752319)
- [monobutyl phthalate co-treated with mono-benzyl phthalate co-treated with mono-(2-ethylhexyl)phthalate co-treated with monoisononylphthalate] results in decreased expression of LHR mRNA (PMID 31015488)
- [monoethyl phthalate co-treated with mono-(2-ethylhexyl)phthalate co-treated with monobutyl phthalate co-treated with monoisononylphthalate co-treated with mono-isobutyl phthalate co-treated with mono-benzyl phthalate] affects the expression of LOXL1 mRNA (PMID 39752319)
- [Dibutyl Phthalate results in increased abundance of monobutyl phthalate] which affects the expression of LPL mRNA (PMID 34175954)
- [monoethyl phthalate co-treated with mono-(2-ethylhexyl)phthalate co-treated with monobutyl phthalate co-treated with monoisononylphthalate co-treated with mono-isobutyl phthalate co-treated with mono-benzyl phthalate] affects the expression of LRRC59 mRNA (PMID 39752319)
- [monoethyl phthalate co-treated with mono-(2-ethylhexyl)phthalate co-treated with monobutyl phthalate co-treated with monoisononylphthalate co-treated with mono-isobutyl phthalate co-treated with mono-benzyl phthalate] affects the expression of LRRN1 mRNA (PMID 39752319)
- [monoethyl phthalate co-treated with mono-(2-ethylhexyl)phthalate co-treated with monobutyl phthalate co-treated with monoisononylphthalate co-treated with mono-isobutyl phthalate co-treated with mono-benzyl phthalate] affects the expression of LSM2 mRNA (PMID 39752319)
- [monoethyl phthalate co-treated with mono-(2-ethylhexyl)phthalate co-treated with monobutyl phthalate co-treated with monoisononylphthalate co-treated with mono-isobutyl phthalate co-treated with mono-benzyl phthalate] affects the expression of MAD2L1 mRNA (PMID 39752319)
- [monoethyl phthalate co-treated with mono-(2-ethylhexyl)phthalate co-treated with monobutyl phthalate co-treated with monoisononylphthalate co-treated with mono-isobutyl phthalate co-treated with mono-benzyl phthalate] affects the expression of MAP2 mRNA (PMID 39752319)
- [monoethyl phthalate co-treated with mono-(2-ethylhexyl)phthalate co-treated with monobutyl phthalate co-treated with monoisononylphthalate co-treated with mono-isobutyl phthalate co-treated with mono-benzyl phthalate] affects the expression of MARK1 mRNA (PMID 39752319)
- [monoethyl phthalate co-treated with mono-(2-ethylhexyl)phthalate co-treated with monobutyl phthalate co-treated with monoisononylphthalate co-treated with mono-isobutyl phthalate co-treated with mono-benzyl phthalate] affects the expression of MCM3 mRNA (PMID 39752319)
- [monoethyl phthalate co-treated with mono-(2-ethylhexyl)phthalate co-treated with monobutyl phthalate co-treated with monoisononylphthalate co-treated with mono-isobutyl phthalate co-treated with mono-benzyl phthalate] affects the expression of MEG3 mRNA (PMID 39752319)
- [monoethyl phthalate co-treated with mono-(2-ethylhexyl)phthalate co-treated with monobutyl phthalate co-treated with monoisononylphthalate co-treated with mono-isobutyl phthalate co-treated with mono-benzyl phthalate] affects the expression of MFSD2A mRNA (PMID 39752319)
- [monoethyl phthalate co-treated with mono-(2-ethylhexyl)phthalate co-treated with monobutyl phthalate co-treated with monoisononylphthalate co-treated with mono-isobutyl phthalate co-treated with mono-benzyl phthalate] results in increased expression of MGLL mRNA (PMID 39150890)
- [monoethyl phthalate co-treated with mono-(2-ethylhexyl)phthalate co-treated with monobutyl phthalate co-treated with monoisononylphthalate co-treated with mono-isobutyl phthalate co-treated with mono-benzyl phthalate] affects the expression of MGST1 mRNA (PMID 39752319)
- [monoethyl phthalate co-treated with mono-(2-ethylhexyl)phthalate co-treated with monobutyl phthalate co-treated with monoisononylphthalate co-treated with mono-isobutyl phthalate co-treated with mono-benzyl phthalate] affects the expression of MIS18BP1 mRNA (PMID 39752319)
- [monoethyl phthalate co-treated with mono-(2-ethylhexyl)phthalate co-treated with monobutyl phthalate co-treated with monoisononylphthalate co-treated with mono-isobutyl phthalate co-treated with mono-benzyl phthalate] affects the expression of MKI67 mRNA (PMID 39752319)
- [monoethyl phthalate co-treated with mono-(2-ethylhexyl)phthalate co-treated with monobutyl phthalate co-treated with monoisononylphthalate co-treated with mono-isobutyl phthalate co-treated with mono-benzyl phthalate] affects the expression of MMP3 mRNA (PMID 39752319)
- [monoethyl phthalate co-treated with mono-(2-ethylhexyl)phthalate co-treated with monobutyl phthalate co-treated with monoisononylphthalate co-treated with mono-isobutyl phthalate co-treated with mono-benzyl phthalate] affects the expression of MNS1 mRNA (PMID 39752319)
- [monoethyl phthalate co-treated with mono-(2-ethylhexyl)phthalate co-treated with monobutyl phthalate co-treated with monoisononylphthalate co-treated with mono-isobutyl phthalate co-treated with mono-benzyl phthalate] affects the expression of MRPS21 mRNA (PMID 39752319)
- [monoethyl phthalate co-treated with mono-(2-ethylhexyl)phthalate co-treated with monobutyl phthalate co-treated with monoisononylphthalate co-treated with mono-isobutyl phthalate co-treated with mono-benzyl phthalate] affects the expression of NCAPG mRNA (PMID 39752319)
- [monoethyl phthalate co-treated with mono-(2-ethylhexyl)phthalate co-treated with monobutyl phthalate co-treated with monoisononylphthalate co-treated with mono-isobutyl phthalate co-treated with mono-benzyl phthalate] affects the expression of NCAPH mRNA (PMID 39752319)
- [monoethyl phthalate co-treated with mono-(2-ethylhexyl)phthalate co-treated with monobutyl phthalate co-treated with monoisononylphthalate co-treated with mono-isobutyl phthalate co-treated with mono-benzyl phthalate] affects the expression of NDUFS4 mRNA (PMID 39752319)
- [monoethyl phthalate co-treated with mono-(2-ethylhexyl)phthalate co-treated with monobutyl phthalate co-treated with monoisononylphthalate co-treated with mono-isobutyl phthalate co-treated with mono-benzyl phthalate] affects the expression of NEK10 mRNA (PMID 39752319)
- [monoethyl phthalate co-treated with mono-(2-ethylhexyl)phthalate co-treated with monobutyl phthalate co-treated with monoisononylphthalate co-treated with mono-isobutyl phthalate co-treated with mono-benzyl phthalate] affects the expression of NPEPPS mRNA (PMID 39752319)
- [monoethyl phthalate co-treated with mono-(2-ethylhexyl)phthalate co-treated with monobutyl phthalate co-treated with monoisononylphthalate co-treated with mono-isobutyl phthalate co-treated with mono-benzyl phthalate] affects the expression of NPM1 mRNA (PMID 39752319)
- [monoethyl phthalate co-treated with mono-(2-ethylhexyl)phthalate co-treated with monobutyl phthalate co-treated with monoisononylphthalate co-treated with mono-isobutyl phthalate co-treated with mono-benzyl phthalate] affects the expression of NPY1R mRNA (PMID 39752319)
- [monoethyl phthalate co-treated with mono-(2-ethylhexyl)phthalate co-treated with monobutyl phthalate co-treated with monoisononylphthalate co-treated with mono-isobutyl phthalate co-treated with mono-benzyl phthalate] affects the expression of NUP62CL mRNA (PMID 39752319)
- [monoethyl phthalate co-treated with mono-(2-ethylhexyl)phthalate co-treated with monobutyl phthalate co-treated with monoisononylphthalate co-treated with mono-isobutyl phthalate co-treated with mono-benzyl phthalate] affects the expression of NUSAP1 mRNA (PMID 39752319)
- [monoethyl phthalate co-treated with mono-(2-ethylhexyl)phthalate co-treated with monobutyl phthalate co-treated with monoisononylphthalate co-treated with mono-isobutyl phthalate co-treated with mono-benzyl phthalate] affects the expression of ODC1 mRNA (PMID 39752319)
- [monoethyl phthalate co-treated with mono-(2-ethylhexyl)phthalate co-treated with monobutyl phthalate co-treated with monoisononylphthalate co-treated with mono-isobutyl phthalate co-treated with mono-benzyl phthalate] affects the expression of PANK1 mRNA (PMID 39752319)
- [monoethyl phthalate co-treated with mono-(2-ethylhexyl)phthalate co-treated with monobutyl phthalate co-treated with monoisononylphthalate co-treated with mono-isobutyl phthalate co-treated with mono-benzyl phthalate] affects the expression of PBX1 mRNA (PMID 39752319)
- [monoethyl phthalate co-treated with mono-(2-ethylhexyl)phthalate co-treated with monobutyl phthalate co-treated with monoisononylphthalate co-treated with mono-isobutyl phthalate co-treated with mono-benzyl phthalate] affects the expression of PCLAF mRNA (PMID 39752319)
- [monoethyl phthalate co-treated with mono-(2-ethylhexyl)phthalate co-treated with monobutyl phthalate co-treated with monoisononylphthalate co-treated with mono-isobutyl phthalate co-treated with mono-benzyl phthalate] affects the expression of PCSK5 mRNA (PMID 39752319)
- [monoethyl phthalate co-treated with mono-(2-ethylhexyl)phthalate co-treated with monobutyl phthalate co-treated with monoisononylphthalate co-treated with mono-isobutyl phthalate co-treated with mono-benzyl phthalate] affects the expression of PIK3R1 mRNA (PMID 39752319)
- [monoethyl phthalate co-treated with mono-(2-ethylhexyl)phthalate co-treated with monobutyl phthalate co-treated with monoisononylphthalate co-treated with mono-isobutyl phthalate co-treated with mono-benzyl phthalate] affects the expression of PLA1A mRNA (PMID 39752319)
- [monoethyl phthalate co-treated with mono-(2-ethylhexyl)phthalate co-treated with monobutyl phthalate co-treated with monoisononylphthalate co-treated with mono-isobutyl phthalate co-treated with mono-benzyl phthalate] results in increased expression of PLIN1 mRNA (PMID 39150890)
- [monoethyl phthalate co-treated with mono-(2-ethylhexyl)phthalate co-treated with monobutyl phthalate co-treated with monoisononylphthalate co-treated with mono-isobutyl phthalate co-treated with mono-benzyl phthalate] affects the expression of PLIN2 mRNA (PMID 39752319)
- [monoethyl phthalate co-treated with mono-(2-ethylhexyl)phthalate co-treated with monobutyl phthalate co-treated with monoisononylphthalate co-treated with mono-isobutyl phthalate co-treated with mono-benzyl phthalate] affects the expression of PLK1 mRNA (PMID 39752319)
- [monoethyl phthalate co-treated with mono-(2-ethylhexyl)phthalate co-treated with monobutyl phthalate co-treated with monoisononylphthalate co-treated with mono-isobutyl phthalate co-treated with mono-benzyl phthalate] affects the expression of PLK4 mRNA (PMID 39752319)
- [monoethyl phthalate co-treated with mono-(2-ethylhexyl)phthalate co-treated with monobutyl phthalate co-treated with monoisononylphthalate co-treated with mono-isobutyl phthalate co-treated with mono-benzyl phthalate] affects the expression of PLTP mRNA (PMID 39752319)
- [monoethyl phthalate co-treated with mono-(2-ethylhexyl)phthalate co-treated with monobutyl phthalate co-treated with monoisononylphthalate co-treated with mono-isobutyl phthalate co-treated with mono-benzyl phthalate] results in increased expression of PLTP mRNA (PMID 39150890)
- [monoethyl phthalate co-treated with mono-(2-ethylhexyl)phthalate co-treated with monobutyl phthalate co-treated with monoisononylphthalate co-treated with mono-isobutyl phthalate co-treated with mono-benzyl phthalate] affects the expression of PLXNB1 mRNA (PMID 39752319)
- [monoethyl phthalate co-treated with mono-(2-ethylhexyl)phthalate co-treated with monobutyl phthalate co-treated with monoisononylphthalate co-treated with mono-isobutyl phthalate co-treated with mono-benzyl phthalate] affects the expression of PNOC mRNA (PMID 39752319)
- [monoethyl phthalate co-treated with mono-(2-ethylhexyl)phthalate co-treated with monobutyl phthalate co-treated with monoisononylphthalate co-treated with mono-isobutyl phthalate co-treated with mono-benzyl phthalate] affects the expression of PPIH mRNA (PMID 39752319)
- [monoethyl phthalate co-treated with mono-(2-ethylhexyl)phthalate co-treated with monobutyl phthalate co-treated with monoisononylphthalate co-treated with mono-isobutyl phthalate co-treated with mono-benzyl phthalate] affects the expression of PPM1L mRNA (PMID 39752319)
- [monoethyl phthalate co-treated with mono-(2-ethylhexyl)phthalate co-treated with monobutyl phthalate co-treated with monoisononylphthalate co-treated with mono-isobutyl phthalate co-treated with mono-benzyl phthalate] affects the expression of PRC1 mRNA (PMID 39752319)
- [monoethyl phthalate co-treated with mono-(2-ethylhexyl)phthalate co-treated with monobutyl phthalate co-treated with monoisononylphthalate co-treated with mono-isobutyl phthalate co-treated with mono-benzyl phthalate] affects the expression of PRDM1 mRNA (PMID 39752319)
- [monoethyl phthalate co-treated with mono-(2-ethylhexyl)phthalate co-treated with monobutyl phthalate co-treated with monoisononylphthalate co-treated with mono-isobutyl phthalate co-treated with mono-benzyl phthalate] affects the expression of PSMA3 mRNA (PMID 39752319)
- [monoethyl phthalate co-treated with mono-(2-ethylhexyl)phthalate co-treated with monobutyl phthalate co-treated with monoisononylphthalate co-treated with mono-isobutyl phthalate co-treated with mono-benzyl phthalate] affects the expression of PTTG1 mRNA (PMID 39752319)
- [monoethyl phthalate co-treated with mono-(2-ethylhexyl)phthalate co-treated with monobutyl phthalate co-treated with monoisononylphthalate co-treated with mono-isobutyl phthalate co-treated with mono-benzyl phthalate] affects the expression of RACK1 mRNA (PMID 39752319)
- [monoethyl phthalate co-treated with mono-(2-ethylhexyl)phthalate co-treated with monobutyl phthalate co-treated with monoisononylphthalate co-treated with mono-isobutyl phthalate co-treated with mono-benzyl phthalate] affects the expression of RAN mRNA (PMID 39752319)
- [monoethyl phthalate co-treated with mono-(2-ethylhexyl)phthalate co-treated with monobutyl phthalate co-treated with monoisononylphthalate co-treated with mono-isobutyl phthalate co-treated with mono-benzyl phthalate] affects the expression of RASL11A mRNA (PMID 39752319)
- [monoethyl phthalate co-treated with mono-(2-ethylhexyl)phthalate co-treated with monobutyl phthalate co-treated with monoisononylphthalate co-treated with mono-isobutyl phthalate co-treated with mono-benzyl phthalate] affects the expression of RBM3 mRNA (PMID 39752319)
- [monoethyl phthalate co-treated with mono-(2-ethylhexyl)phthalate co-treated with monobutyl phthalate co-treated with monoisononylphthalate co-treated with mono-isobutyl phthalate co-treated with mono-benzyl phthalate] affects the expression of RCN3 mRNA (PMID 39752319)
- monobutyl phthalate results in increased phosphorylation of and results in increased expression of and results in increased activity of RELA protein (PMID 26745512)
- RELA affects the reaction [[monobutyl phthalate co-treated with Colforsin] results in increased secretion of Progesterone] (PMID 26745512)
- RELA affects the reaction [monobutyl phthalate results in increased expression of VIM mRNA] (PMID 26745512)
- RELA affects the reaction [monobutyl phthalate results in increased expression of VIM protein] (PMID 26745512)
- [monoethyl phthalate co-treated with mono-(2-ethylhexyl)phthalate co-treated with monobutyl phthalate co-treated with monoisononylphthalate co-treated with mono-isobutyl phthalate co-treated with mono-benzyl phthalate] affects the expression of RGCC mRNA (PMID 39752319)
- [monoethyl phthalate co-treated with mono-(2-ethylhexyl)phthalate co-treated with monobutyl phthalate co-treated with monoisononylphthalate co-treated with mono-isobutyl phthalate co-treated with mono-benzyl phthalate] affects the expression of RGS2 mRNA (PMID 39752319)
- [monoethyl phthalate co-treated with mono-(2-ethylhexyl)phthalate co-treated with monobutyl phthalate co-treated with monoisononylphthalate co-treated with mono-isobutyl phthalate co-treated with mono-benzyl phthalate] affects the expression of RND2 mRNA (PMID 39752319)
- [monoethyl phthalate co-treated with mono-(2-ethylhexyl)phthalate co-treated with monobutyl phthalate co-treated with monoisononylphthalate co-treated with mono-isobutyl phthalate co-treated with mono-benzyl phthalate] affects the expression of ROBO1 mRNA (PMID 39752319)
- [monoethyl phthalate co-treated with mono-(2-ethylhexyl)phthalate co-treated with monobutyl phthalate co-treated with monoisononylphthalate co-treated with mono-isobutyl phthalate co-treated with mono-benzyl phthalate] affects the expression of ROBO2 mRNA (PMID 39752319)
- [monoethyl phthalate co-treated with mono-(2-ethylhexyl)phthalate co-treated with monobutyl phthalate co-treated with monoisononylphthalate co-treated with mono-isobutyl phthalate co-treated with mono-benzyl phthalate] affects the expression of RPL18A mRNA (PMID 39752319)
- [monoethyl phthalate co-treated with mono-(2-ethylhexyl)phthalate co-treated with monobutyl phthalate co-treated with monoisononylphthalate co-treated with mono-isobutyl phthalate co-treated with mono-benzyl phthalate] affects the expression of RPL23A mRNA (PMID 39752319)
- [monoethyl phthalate co-treated with mono-(2-ethylhexyl)phthalate co-treated with monobutyl phthalate co-treated with monoisononylphthalate co-treated with mono-isobutyl phthalate co-treated with mono-benzyl phthalate] affects the expression of RPL7 mRNA (PMID 39752319)
- [monoethyl phthalate co-treated with mono-(2-ethylhexyl)phthalate co-treated with monobutyl phthalate co-treated with monoisononylphthalate co-treated with mono-isobutyl phthalate co-treated with mono-benzyl phthalate] affects the expression of RPLP0 mRNA (PMID 39752319)
- [monoethyl phthalate co-treated with mono-(2-ethylhexyl)phthalate co-treated with monobutyl phthalate co-treated with monoisononylphthalate co-treated with mono-isobutyl phthalate co-treated with mono-benzyl phthalate] affects the expression of RPS19 mRNA (PMID 39752319)
- [monoethyl phthalate co-treated with mono-(2-ethylhexyl)phthalate co-treated with monobutyl phthalate co-treated with monoisononylphthalate co-treated with mono-isobutyl phthalate co-treated with mono-benzyl phthalate] affects the expression of RPS20 mRNA (PMID 39752319)
- [monoethyl phthalate co-treated with mono-(2-ethylhexyl)phthalate co-treated with monobutyl phthalate co-treated with monoisononylphthalate co-treated with mono-isobutyl phthalate co-treated with mono-benzyl phthalate] affects the expression of S100B mRNA (PMID 39752319)
- [monoethyl phthalate co-treated with mono-(2-ethylhexyl)phthalate co-treated with monobutyl phthalate co-treated with monoisononylphthalate co-treated with mono-isobutyl phthalate co-treated with mono-benzyl phthalate] affects the expression of SASS6 mRNA (PMID 39752319)
